nkx6.1 (ZFIN:ZDB-GENE-040718-178)
Organism: Danio rerio
Type: Gene Ontology causal activity model

Annotated activities:
- nkx6-1 acts causally upstream of or within cell fate commitment [PMID 15456722]
- nkx6-1 acts causally upstream of or within spinal cord motor neuron differentiation [PMID 17376808]
- nkx6-1 acts causally upstream of or within type B pancreatic cell differentiation [PMID 20122912]
- nkx6-1 acts causally upstream of or within endocrine pancreas development [PMID 20122912]
- nkx6-1 acts causally upstream of or within pancreatic A cell differentiation [PMID 20122912]